Protein: Keap1 (kelch-like ECH-associated protein 1)
Organism: Mus musculus
Source: PhosphoSitePlus regulatory sites
Protein type: Endoplasmic reticulum; Motility/polarity/chemotaxis; Transcription regulation; UBIQUITIN LIGASE; Ubiquitin conjugating system
UniProt: Q9Z2X8

Modified sites with a known effect (2):
- Y85 phosphorylation: DVTLQVKyEDIPAAQ | domain BTB | function: protein degradation; ubiquitination; intracellular localization | note: required for the nuclear export of KEAP1, Cul3 and Rbx1 | PMID 22448038
- Y141 phosphorylation: ERLIEFAyTASISVG | domain BTB | function: protein stabilization | process: transcription, altered | note: INrf2 Y141A mutant fails to degrade Nrf2 | PMID 18434303
